Organism: Psychromonadaceae/Aeromonadales
Source: RegPrecise 3
Regulator type: Transcription factor
Regulation mode: repressor
Genomes: Moritella sp. PE36 (6 genes); Psychromonas ingrahamii 37 (6 genes)
Most common sites: ATTGTCGACAAT, ATTGTCGACATG, GATGTTGACAAT, ATTGTAGACAAC

Regulated gene orthologs, most conserved first:
- prpR (Propionate catabolism operon transcriptional regulator of GntR family [predicted]): 2 of 2 genomes (PE36_01060, Ping_1870)
- prpB (Methylisocitrate lyase (EC 4.1.3.30)): 2 of 2 genomes (PE36_01055, Ping_1869)
- prpC (2-methylcitrate synthase (EC 2.3.3.5)): 2 of 2 genomes (PE36_01050, Ping_1868)
- acnD (Aconitate hydratase, predicted 2-methylcitrate dehydratase FeS dependent (EC 4.2.1.79)): 2 of 2 genomes (PE36_01045, Ping_1867)
- prpF (Aconitase accessory protein PrpF): 2 of 2 genomes (PE36_01040, Ping_1866)
- prpE (Propionyl-CoA synthetase (EC 6.2.1.17)): 1 of 2 genomes (Ping_1865)

Regulog: PrpR - Psychromonadaceae/Aeromonadales
Biological process: Methylcitrate utilization
Effector: 2-methylcitrate
Regulator family: GntR/Others
